Organism: Homo sapiens
Source: HPMR, functional category of intercellular communication
Parent category: receptor

Members (3):
- NCR1, NCR2, NCR3

Category: natural cytotoxicity triggering immune cell